Reaction: S-adenosyl-L-methionine:fatty-acid O-methyltransferase
KEGG reaction R01349

Equation:
S-Adenosyl-L-methionine + Fatty acid <=> S-Adenosyl-L-homocysteine + Fatty acid methyl ester

Compounds:
  S-Adenosyl-L-methionine (C00019, C15H22N6O5S)
  S-Adenosyl-L-homocysteine (C00021, C14H20N6O5S)
  Fatty acid (C00162, CHO2R)
  Fatty acid methyl ester (C03395, C2H3O2R)

Substrate-product pairs:
  S-Adenosyl-L-methionine / S-Adenosyl-L-homocysteine (RC00003)
  Fatty acid / Fatty acid methyl ester (RC00460)

Enzymes:
  fatty-acid O-methyltransferase (EC 2.1.1.15)

Cross-references:
  RHEA: 23015
